GABARAP (Homo sapiens): relations recorded in Comparative Toxicogenomics Database
Pathway Commons computed the links between genes from records about chemicals. Many just mean that two genes share a chemical or a treatment in the cited papers.

GABARAP has its expression controlled by INS [PMID 28628672].
GABARAP has its state changed by AQP7 [PMID 11972053, 32406909]; AQP9 [PMID 11972053, 19341753, 32406909]; AS3MT [PMID 28537708, 32406909]; CTSL [PMID 23968587, 32406909]; GSTO1 [PMID 16930657, 32406909]; PNP [PMID 12928150, 19248796, 32406909]; SLCO1B1 [PMID 16479312, 32406909].
GABARAP is affected by 3-isobutyl-1-methyl-7H-xanthine [PMID 28628672]; 4,4'-sulfonyldiphenol [PMID 28628672]; Lactic Acid [PMID 30851411]; N(alpha)-methyl-L-tryptophan [PMID 31054353]; Resveratrol [PMID 23750556]; acetylsalicylic acid [PMID 15928584]; aflatoxin B1 [PMID 27153756]; all-trans-retinoic acid [PMID 33167477]; alpha phellandrene [PMID 25075043]; arsenite(3-) [PMID 32406909]; atrazine [PMID 22378314]; benzo[a]pyrene [PMID 27901495]; cadmium atom [PMID 24376830]; carcinogenic agent [PMID 22269147]; dexamethasone [PMID 28628672]; doxorubicin [PMID 29803840]; ethyl methanesulfonate [PMID 23649840]; formaldehyde [PMID 23649840]; hydralazine [PMID 17183730]; indometacin [PMID 28628672]; methyl methanesulfonate [PMID 23649840]; mutagen [PMID 22269147]; sarin [PMID 19522546]; valproic acid [PMID 17183730].
GABARAP is in a complex with G3BP1.